FMN regulon
Variovorax paradoxus S110, RegPrecise 3

Biological process: Riboflavin biosynthesis
Effector: Flavin mononucleotide
Regulator family: RF00050
Regulog: FMN - Comamonadaceae
Regulator type: RNA regulatory element
Size: 1 genes in 1 operons
Method: comparative genomics reconstruction; positions are relative to the first gene's start codon

Regulated operons:
- ribH2. Element: CAAGCGTTCTCAGGG... at -266 (score 91.1). Genes: ribH2 (Vapar_1854): 6,7-dimethyl-8-ribityllumazine synthase (EC 2.5.1.9).
